Organism: Mycobacterium ulcerans (strain Agy99)

Sub-pathway: D-alanine from L-alanine
Step 1 of 1: Alanine racemase, gene alr (MUL_0879), UniProt A0PME2, EC 5.1.1.1
  L-alanine = D-alanine [RHEA:20249]
  Cofactors: pyridoxal 5'-phosphate
  Evidence for the pathway: by sequence model

Pathway: D-alanine biosynthesis (amino-acid biosynthesis) in Mycobacterium ulcerans (strain Agy99).
